Organism: Homo sapiens

Regulation collected from pathway and interaction resources:
1. [this gene product] ([this gene product]) activates [this gene product] [BioGRID, DOMINO, HINT, HPRD, HPRD-phos, InnateDB, IntAct, Kinexus, LMPID, Lit-BM-17, NetPath, PhosphoSite, SIGNOR, SPIKE, dbPTM, iPTMnet, phosphoELM; PMID 11527964, 8630736, 11231015, 10196129, 10427990, 11373296, 11577348, 17932028, 18809383, 24685542, 26006010, 26320619, 26985298, 27531604, 28315597, 28945083, 29290977, 30216722, 31620235, 32083858, 32738973, 9218782, 11598012, 12445832, 12573241, 16497976, 8629002, 10051622, 11226282, 11707259, 14614854, 15007095, 15046600, 9012831, 17264076, 19369195]
2. ABL1 (Tyrosine-protein kinase ABL1) inhibits [this gene product] [BEL-Large-Corpus, HPRD, HPRD-phos, InnateDB, Kinexus, PhosphoPoint, PhosphoSite, REACH, RLIMS-P, SIGNOR, SPIKE, Sparser, iPTMnet, phosphoELM; PMID 11598012, 12445832, 12573241, 16497976, 8629002, 8630736, 10051622, 17932028, 25704810, 27602755, 34162728, 9188445, 9326643, 15212693, 16300960, 20841568]
3. LYN (Tyrosine-protein kinase Lyn) activates [this gene product] [Cui2007, HPRD, HPRD-phos, KEGG, KEGG-MEDICUS, Kinexus, PhosphoPoint, PhosphoSite, REACH, Reactome, SIGNOR, SPIKE, Sparser, Wang, dbPTM, iPTMnet, phosphoELM; PMID 11226282, 11598012, 8629002, 8630736, 8058772, 10051622, 12573241, 10811866, 22449073, 33154951, 9052864, 9660966, 9730885, 18083107, 19369195, 9012831]
4. SYK (Tyrosine-protein kinase SYK) activates [this gene product] [HPRD, HPRD-phos, KEGG, KEGG-MEDICUS, Kinexus, PhosphoPoint, PhosphoSite, REACH, RLIMS-P, SIGNOR, Sparser, Wang, dbPTM, iPTMnet, phosphoELM; PMID 11226282, 11598012, 8629002, 8630736, 10051622, 22449073, 28088788, 28359287, 28368423, 29455639, 33154951, 34609725, 18083107, 19369195, 9012831]
5. SRC (Proto-oncogene tyrosine-protein kinase Src) activates [this gene product] [Kinexus, REACH, SIGNOR, Sparser, Wang, iPTMnet; PMID 10051622, 10196129, 19109164, 23170196, 23449308, 26165234, 29455639, 31949019, 8629002, 8630736, 9052864]
6. BLNK (B-cell linker protein) acts on [this gene product] [Cui2007, DOMINO, HINT, HPRD, IntAct, KEGG, Lit-BM-17, NetPath, REACH, SPIKE, Wang; PMID 10556826, 16969585, 10498607, 12093870, 21482705, 21822214, 11226282]
7. ITK (Tyrosine-protein kinase ITK/TSK) inhibits [this gene product] [HPRD, HPRD-phos, Kinexus, PhosphoPoint, PhosphoSite, SIGNOR, iPTMnet, phosphoELM; PMID 11598012, 12445832, 12573241, 16497976, 8629002, 8630736]
8. TEC (Tyrosine-protein kinase Tec) inhibits [this gene product] [HPRD, HPRD-phos, Kinexus, PhosphoPoint, PhosphoSite, SIGNOR, iPTMnet, phosphoELM; PMID 11598012, 12445832, 12573241, 16497976, 8629002, 8630736]
9. IBTK (Inhibitor of Bruton tyrosine kinase) inhibits [this gene product] [BioGRID, DOMINO, HINT, HPRD, SPIKE, Wang; PMID 18596081, 11577348, 21482705]
10. PRKCA (Protein kinase C alpha type) acts on [this gene product] [HPRD, Kinexus, PhosphoPoint; PMID 11788586, 7522330, 11598012]
11. PRKCB (Protein kinase C beta type) inhibits (majority of sources) or activates [this gene product] [BEL-Large-Corpus, HPRD, HPRD-phos, InnateDB, PhosphoPoint, PhosphoSite, SIGNOR, SPIKE, Wang, iPTMnet; PMID 11598012, 12679936, 12417015]
12. SH3BP5 (SH3 domain-binding protein 5) inhibits [this gene product] [HINT, HPRD, Lit-BM-17, SPIKE, Wang; PMID 10339589, 9571151, 17145710]
13. TLR9 (Toll-like receptor 9) acts on [this gene product] [HPRD, InnateDB, REACH, SPIKE; PMID 12724322, 17932028, 26478008]
14. GNAQ (Guanine nucleotide-binding protein G(q) subunit alpha) activates [this gene product] [HPRD, SIGNOR; PMID 9770463, 9305846]
15. PRKCE (Protein kinase C epsilon type) acts on [this gene product] [HPRD, PhosphoPoint; PMID 11788586, 7522330]
16. PRKCQ (Protein kinase C theta type) acts on [this gene product] [HPRD, PhosphoPoint, SPIKE; PMID 11788586, 17145710]
17. PRKCZ (Protein kinase C zeta type) acts on [this gene product] [HPRD, PhosphoPoint; PMID 11788586, 7522330]
18. AKT1 (RAC-alpha serine/threonine-protein kinase) inhibits [this gene product] [PhosphoSite, SIGNOR, iPTMnet; PMID 23754751]
19. FCER1G (High affinity immunoglobulin epsilon receptor subunit gamma) activates [this gene product] [SPIKE, Wang; PMID 17145710]
20. GNA12 (Guanine nucleotide-binding protein subunit alpha-12) activates [this gene product] [HPRD, SIGNOR; PMID 9796816]
21. JAK1 (Tyrosine-protein kinase JAK1) activates [this gene product] [HPRD, SPIKE, Wang; PMID 9178903]
22. JAK2 (Tyrosine-protein kinase JAK2) activates [this gene product] [SIGNOR, Wang; PMID 15007095]
23. LCK (Tyrosine-protein kinase Lck) acts on [this gene product] [NetworKIN, Wang; PMID 17570479]
24. PIK3CA (Phosphatidylinositol 4,5-bisphosphate 3-kinase catalytic subunit alpha isoform) activates [this gene product] [SIGNOR, Wang; PMID 10201980]
25. PIK3CA+PIK3R1 complex activates [this gene product] [SIGNOR; PMID 10201980]
26. PRKD1 (Serine/threonine-protein kinase D1) acts on [this gene product] [HPRD, MPPI, PhosphoPoint; PMID 10561498]
27. PTPRG (Receptor-type tyrosine-protein phosphatase gamma) inhibits [this gene product] [SIGNOR; PMID 25624455]
28. Signalling regulators without a cited paper, each acts on [this gene product]: A0A173G4P4 [iPTMnet]
29. Signalling regulators without a cited paper, each inhibits [this gene product]: AMBP, HRC [KEGG]; PTPN6 [KEGG, Wang]
30. Signalling regulators without a cited paper, each activates [this gene product]: EPOR, FCER1A, MS4A2, PIK3R1 [Wang]
31. SP1 (Transcription factor Sp1) induces transcription of [this gene product] [ExTRI, RegNetwork, TRED, TRRUST, DoRothEA confidence A; PMID 10362515, 11254710, 11779634, 7721790, 8562928]
32. SPI1 (Transcription factor PU.1) induces transcription of [this gene product] [ARACNe-GTEx, ENCODE-proximal, ExTRI, HOCOMOCO, NTNU.Curated, PAZAR, RegNetwork, TFactS, TRED, TRRUST, DoRothEA confidence A; PMID 10362515, 8562928, 8934542]
33. SP3 (Transcription factor Sp3) induces transcription of [this gene product] [ExTRI, RegNetwork, TRED, TRRUST, DoRothEA confidence A; PMID 10362515, 11779634]
34. SPIB (Transcription factor Spi-B) induces transcription of [this gene product] [ExTRI, NTNU.Curated; PMID 8934542]
35. hsa-miR-1253 targets the mRNA of [this gene product] [miRTarBase; PMID 27756747]
36. hsa-miR-210-3p targets the mRNA of [this gene product] [miRTarBase; PMID 27756747]
37. hsa-miR-346 targets the mRNA of [this gene product] [miRTarBase; PMID 19342689]
38. hsa-miR-425-5p targets the mRNA of [this gene product] [miRTarBase; PMID 27756747]
39. hsa-miR-4269 targets the mRNA of [this gene product] [miRTarBase; PMID 27756747]
40. hsa-miR-4667-3p targets the mRNA of [this gene product] [miRTarBase; PMID 27756747]
41. 71748056 inhibits [this gene product] [SIGNOR; PMID 24556163]
42. Small molecules without a cited paper, each acts on [this gene product]: 129269915, 135565884, 24821094, 25141092, 3062316, 3081361, 71226662 [CancerDrugsDB]
43. Phosphorylation at Ser51 by AKT1 [PhosphoSite, SIGNOR; PMID 23754751]
44. Phosphorylation at Ser179 by PRKCA [KEA; PMID 11598012]
45. Phosphorylation at Ser180 by PRKCB [HPRD, KEA, PhosphoSite, SIGNOR; PMID 11598012]
46. Dephosphorylation at Tyr223 by PTPRG [SIGNOR; PMID 25624455]
47. Phosphorylation at Tyr223 by [this gene product] [HPRD, KEA, PhosphoSite, REACH, RLIMS-P, phosphoELM; PMID 11598012, 12445832, 12573241, 16497976, 8629002, 8630736, 10051622, 11231015, 15007095, 18596081, 21752263, 23170196, 23493945, 23958373, 24556163, 25638286, 25944695, 26068951, 26784025, 27282255, 27590878, 27602755, 27776353, 28315597, 31915195, 9391111]; ABL1 [BEL-Large-Corpus, HPRD, KEA, PhosphoSite, REACH, RLIMS-P, SIGNOR, Sparser, phosphoELM; PMID 11598012, 12445832, 12573241, 16497976, 8629002, 8630736, 15212693, 16300960]; TEC [HPRD, KEA, PhosphoSite, SIGNOR, phosphoELM; PMID 11598012, 12445832, 12573241, 16497976, 8629002, 8630736]; ITK [HPRD, KEA, PhosphoSite, SIGNOR, phosphoELM; PMID 11598012, 12445832, 12573241, 16497976, 8629002, 8630736]; PTPRG [SIGNOR; PMID 25624455]; LYN [HPRD, PhosphoSite, phosphoELM]
48. Phosphorylation at Thr495 by AKT1 [PhosphoSite, SIGNOR; PMID 23754751]
49. Phosphorylation at Tyr551 by SYK [HPRD, KEA, PhosphoSite, REACH, RLIMS-P, SIGNOR, Sparser, dbPTM, phosphoELM; PMID 11226282, 11598012, 8629002, 8630736, 22449073, 28088788, 28359287, 28368423, 29455639, 33154951, 34609725, 18083107, 19369195, 9012831]; LYN [HPRD, KEA, PhosphoSite, REACH, Reactome, SIGNOR, Sparser, dbPTM, phosphoELM; PMID 11226282, 11598012, 8629002, 8630736, 10811866, 22449073, 33154951, 9052864, 9660966, 9730885, 18083107, 19369195, 9012831]; SRC [REACH, SIGNOR, Sparser; PMID 10196129, 19109164, 23170196, 23449308, 26165234, 29455639, 31949019, 8629002, 8630736, 9052864]; [this gene product] [HPRD, KEA, PhosphoSite, REACH, RLIMS-P, SIGNOR, phosphoELM; PMID 11226282, 11598012, 8629002, 8630736, 17264076, 7565679, 9660966, 9730885]
50. Binding partners, no direction known: HSP90AB1 [HINT, IntAct, Lit-BM-17; PMID 33961781, 22939624]; PIK3R3 [Lit-BM-17, Wang; PMID 25814554]

Intercellular roles and location: adhesion, cell adhesion, intracellular, plasma membrane, receptor
SIGNOR pathways: B-cell activation
NetPath pathways: B cell receptor (BCR); Interleukin-4 (IL-4); Interleukin-5 (IL-5); Interleukin-6 (IL-6); Kit Receptor; Thymic stromal lymphopoietin (TSLP)

Target: BTK
Identifier: Q06187
Protein name: Tyrosine-protein kinase BTK